Regulator: TLN1
Type: protein
Organism: Homo sapiens
Identifier: Q9Y490
Protein name: Talin-1

Targets:
1. TLN1 up-regulates the activity of A1/b1 integrin (complex) by binding. PMID 19118207
2. TLN1 up-regulates the activity of A10/b1 integrin (complex) by binding. PMID 19118207
3. TLN1 up-regulates the activity of A11/b1 integrin (complex) by binding. PMID 19118207
4. TLN1 up-regulates the activity of A2/b1 integrin (complex) by binding. PMID 19118207
5. TLN1 up-regulates the activity of A3/b1 integrin (complex) by binding. PMID 19118207
6. TLN1 up-regulates the activity of A4/b1 integrin (complex) by binding. PMID 19118207
7. TLN1 up-regulates the activity of A4/b7 integrin (complex) by binding. PMID 19118207
8. TLN1 up-regulates the activity of A5/b1 integrin (complex) by binding. PMID 19118207
9. TLN1 up-regulates the activity of A6/b1 integrin (complex) by binding. PMID 19118207
10. TLN1 up-regulates the activity of A6/b4 integrin (complex) by binding. PMID 19118207
11. TLN1 up-regulates the activity of A8/b1 integrin (complex) by binding. PMID 19118207
12. TLN1 up-regulates the activity of A9/b1 integrin (complex) by binding. PMID 19118207
13. TLN1 up-regulates the activity of AD/b2 integrin (complex) by binding. PMID 19118207
14. TLN1 up-regulates the activity of AE/b7 integrin (complex) by binding. PMID 19118207
15. TLN1 up-regulates the activity of AIIB/b3 integrin (complex) by binding. PMID 19118207, PMID 16418530
16. TLN1 up-regulates the activity of AL/b2 integrin (complex) by binding. PMID 19118207
17. TLN1 up-regulates the activity of AM/b2 integrin (complex) by binding. PMID 19118207
18. TLN1 up-regulates the activity of AX/b2 integrin (complex) by binding. PMID 19118207
19. TLN1 up-regulates the activity of Av/b2 integrin (complex) by binding. PMID 19118207
20. TLN1 up-regulates the activity of Av/b3 integrin (complex) by binding. PMID 19118207
21. TLN1 up-regulates the activity of Av/b5 integrin (complex) by binding. PMID 19118207
22. TLN1 up-regulates the activity of Av/b6 integrin (complex) by binding. PMID 19118207
23. TLN1 up-regulates the activity of Av/b8 integrin (complex) by binding. PMID 19118207
24. TLN1 up-regulates the activity of ITGB1 by binding; target in A10/b1 integrin. PMID 19118207
25. TLN1 up-regulates the activity of ITGB2 by binding. PMID 19118207
26. TLN1 up-regulates the activity of ITGB3 by binding. PMID 19118207
27. TLN1 up-regulates the activity of ITGB4 by binding. PMID 19118207
28. TLN1 up-regulates the activity of ITGB5 by binding. PMID 19118207
29. TLN1 up-regulates the activity of ITGB6 by binding. PMID 19118207
30. TLN1 up-regulates the activity of ITGB7 by binding. PMID 19118207
31. TLN1 up-regulates the activity of ITGB8 by binding. PMID 19118207